Candidate Homo sapiens genes, from OCR of the figure and alias matching: ERG28

Caption: A schematic representation of the ergosterol biosynthesis pathway in yeast.
Paper: The SET-domain protein CgSet4 negatively regulates antifungal drug resistance via the ergosterol biosynthesis transcriptional regulator CgUpc2a. Priyanka Bhakt, et al. J Biol Chem. 2022 Oct;298(10):102485. PMC9576903, F7
Pathway figure: SET-domain protein CgSet4 negatively regulates antifungal drug resistance via the ergosterol biosynthesis transcriptional regulator CgUpc2a
